Cysteine Metabolism in Escherichia coli W
Subsystem of iECW_1372, a genome-scale metabolic model of Escherichia coli W. It holds 14 reactions and 25 genes.

- Cys Gly + H2O => L-Cysteine + Glycine in the cytosol. Alanyl aminopeptidase (cys-gly) (EC 3.4.11.2, 3.4.13.18, 3.4.11.23, 3.4.11.1, 3.4.13.-), encoded by pepD [ECW_m0351] or pepN [ECW_m1042] or pepA [ECW_m4620] or pepB [ECW_m2749]. Rhea 28786, 28785; KEGG R00899; MetaNetX MNXR95828.
- L-Cysteine + H2O => Hydrogen sulfide + Ammonium + Pyruvate in the cytosol. Cysteine Desulfhydrase (EC 4.4.1.28, 4.4.1.8, 4.4.1.1), encoded by tnaA [ECW_m4007] or metC [ECW_m3279]. Rhea 24932, 24931; KEGG R00782; MetaNetX MNXR96994.
- O-Acetyl-L-serine + Hydrogen sulfide => Acetate + L-Cysteine + H+ in the cytosol. Cysteine synthase (EC 2.5.1.47, 2.5.1.65), encoded by cysK [ECW_m2643] or cysM [ECW_m2649]. Rhea 14829, 14831; KEGG R00897; MetaNetX MNXR97007.
- D-Cysteine + H2O => Hydrogen sulfide + Ammonium + Pyruvate in the cytosol. D-cysteine desulfhydrase (EC 4.4.1.15), encoded by dcyD [ECW_m2093]. Rhea 11269, 11270; KEGG R01874; MetaNetX MNXR96992.
- 3-Sulfino-L-alanine + 2 H+ => L-Alanine + Sulfur dioxide in the cytosol. L-cysteine sulfinic acid desulfurase (EC 4.1.1.12, 4.4.1.1), encoded by csdA [ECW_m3021]. KEGG R00863; MetaNetX MNXR97008.
- Hydrogen cyanide + Mercaptopyruvate => H+ + Pyruvate + Thiocyanate in the cytosol. 3-mercaptopyruvate sulfurtransferase (EC 2.8.1.2), encoded by sseA [ECW_m2746]. Rhea 21741, 21740; KEGG R03106; MetaNetX MNXR138585.
- ATP + GTP + H2O + Sulfate => Adenosine 5'-phosphosulfate + GDP + Phosphate + Diphosphate in the cytosol. Sulfate adenyltransferase (EC 2.7.7.4), encoded by cysN [ECW_m2957] and cysD [ECW_m2958]. MetaNetX MNXR104241.
- Adenosine 5'-phosphosulfate + ATP => ADP + H+ + 3'-Phosphoadenylyl sulfate in the cytosol. Adenylyl-sulfate kinase (EC 2.7.1.25), encoded by cysC [ECW_m2956]. Rhea 24155, 24152; KEGG R00509; MetaNetX MNXR95159.
- 3'-Phosphoadenylyl sulfate + Reduced thioredoxin => 2 H+ + Adenosine 3',5'-bisphosphate + Sulfite + Oxidized thioredoxin in the cytosol. Phosphoadenylyl-sulfate reductase (thioredoxin) (EC 1.8.4.8), encoded by (cysH [ECW_m2970] and trxC [ECW_m2811]) or (cysH [ECW_m2970] and trxA [ECW_m4079]). KEGG R02021; MetaNetX MNXR102376.
- H2O + Adenosine 3',5'-bisphosphate => AMP + Phosphate in the cytosol. 3',5'-bisphosphate nucleotidase (EC 3.1.3.7, 3.1.3.97), encoded by cysQ [ECW_m4578]. Rhea 10041, 10040; KEGG R00188; MetaNetX MNXR96321.
- 5 H+ + 3 NADPH + Sulfite => 3 H2O + Hydrogen sulfide + 3 NADP+ in the cytosol. Sulfite reductase (NADPH2) (EC 1.8.1.2), encoded by cysI [ECW_m2971] and cysJ [ECW_m2972]. Rhea 13802, 13803; KEGG R00858; MetaNetX MNXR104650.
- Glutaredoxin (reduced) + 3'-Phosphoadenylyl sulfate => Glutaredoxin (oxidized) + 2 H+ + Adenosine 3',5'-bisphosphate + Sulfite in the cytosol. Phosphoadenylyl-sulfate reductase (glutaredoxin) (EC 1.8.4.8), encoded by (cysH [ECW_m2970] and grxA [ECW_m0957]) or (cysH [ECW_m2970] and grxB [ECW_m1171]) or (cysH [ECW_m2970] and grxD [ECW_m1821]) or (cysH [ECW_m2970] and grxC [ECW_m3889]). MetaNetX MNXR102377.
- Acetyl-CoA + L-Serine <=> O-Acetyl-L-serine + CoA in the cytosol. Serine O-acetyltransferase (EC 2.3.1.30), encoded by cysE [ECW_m3886]. Rhea 24560, 24563; KEGG R00586; MetaNetX MNXR104275.
- 2 Reduced glutathione + S-Sulfo-L-cysteine => L-Cysteine + Oxidized glutathione + H+ + Sulfite in the cytosol. S-sulfo-L-cysteine sulfite lyase, no gene assigned. MetaNetX MNXR104299.

Genes: cysC, pepD, pepN, pepA, pepB, cysQ, dcyD, tnaA, metC, cysK, cysM, csdA, sseA, cysH, trxC, trxA, grxA, grxB, grxD, grxC, cysN, cysD, cysE, cysI, cysJ